RTCB (chromosome 22 open reading frame 28)
Signalling relations curated in SPIKE. Organism: Homo sapiens.

Interacts with: YWHAZ [PMID 15161933]